Regulon: CTRG_04257 regulon (part 4 of 4)
Species: Candida tropicalis MYA 3404
Database: YEASTRACT+
Systematic name: CTRG_04257
Product: Zn(II)2Cys6 transcription factor UME6
Targets: 4538 genes: 0 with DNA binding evidence, 4538 with expression evidence, 0 with both
Sign: positive means that the factor raises the gene's expression

CTRG_05835, CTRG_01202, CTRG_01582, CTRG_02752, CTRG_01161, CTRG_04624, CTRG_03745, CTRG_04441, CTRG_05469, CTRG_04525, CTRG_00142, CTRG_00604, CTRG_02108, CTRG_02314, CTRG_04310, CTRG_00219, CTRG_04416, CTRG_01594, CTRG_05380, CTRG_04909, CTRG_03533, CTRG_03893, CTRG_01843, CTRG_03823, CTRG_04128,
CTRG_05342, CTRG_02603, CTRG_00230, CTRG_01096, CTRG_04760, CTRG_02291, CTRG_05011, CTRG_01813, CTRG_05490, CTRG_05520, CTRG_02375, CTRG_06090, CTRG_01187, CTRG_00147, CTRG_04682, CTRG_03170, CTRG_03183, CTRG_05636, CTRG_01001, CTRG_02178, CTRG_01090, CTRG_06032, CTRG_02415, CTRG_02543, CTRG_01626,
CTRG_00722, CTRG_00914, CTRG_04220, CTRG_04092, CTRG_04615, CTRG_00711, CTRG_04526, CTRG_01470, CTRG_03470, CTRG_05965, CTRG_02166, CTRG_01925, CTRG_02110, CTRG_03060, CTRG_03145, CTRG_05043, CTRG_05341, CTRG_03808, CTRG_01100, CTRG_04552, CTRG_03094, CTRG_02098, CTRG_03875, CTRG_03771, CTRG_03753,
CTRG_06156, CTRG_04924, CTRG_00631, CTRG_05032, CTRG_02877, CTRG_04530, CTRG_00534, CTRG_00945, CTRG_00568, CTRG_05416, CTRG_00882, CTRG_02376, CTRG_00232, CTRG_00352, CTRG_05791, CTRG_01079, CTRG_03911, CTRG_02560, CTRG_02410, CTRG_01049, CTRG_01731, CTRG_02532, CTRG_05889, CTRG_03290, CTRG_04527,
CTRG_05031, CTRG_02084, CTRG_01091, CTRG_01884, CTRG_03662, CTRG_04491, CTRG_05905, CTRG_05726, CTRG_00911, CTRG_05553, CTRG_03280, CTRG_04155, CTRG_05830, CTRG_04307, CTRG_03752, CTRG_00733, CTRG_04254, CTRG_05764, CTRG_00371, CTRG_00140, CTRG_02361, CTRG_05489, CTRG_01087, CTRG_03883, CTRG_02216,
CTRG_01958, CTRG_04411, CTRG_03271, CTRG_02883, CTRG_05079, CTRG_05048, CTRG_00921, CTRG_02388, CTRG_01118, CTRG_01841, CTRG_03347, CTRG_01887, CTRG_01237, CTRG_03950, CTRG_02553, CTRG_01080, CTRG_01885, CTRG_04214, CTRG_01693, CTRG_02107, CTRG_01490, CTRG_04613, CTRG_02100, CTRG_00642, CTRG_02520,
CTRG_02824, CTRG_04094, CTRG_04184, CTRG_01777, CTRG_00888, CTRG_05935, CTRG_01691, CTRG_03273, CTRG_05934, CTRG_01270, CTRG_02712, CTRG_01493, CTRG_05933, CTRG_01778, CTRG_06249, CTRG_04127, CTRG_00662, CTRG_01886, CTRG_01742, CTRG_05559, CTRG_00614, CTRG_05362, CTRG_04773, CTRG_00648, CTRG_00519,
CTRG_03346, CTRG_00471, CTRG_05818, CTRG_06058, CTRG_02845, CTRG_03017, CTRG_03258, CTRG_01077, CTRG_04339, CTRG_01081, CTRG_01432, CTRG_00749, CTRG_04908, CTRG_02592, CTRG_03859, CTRG_04108, CTRG_03877, CTRG_01723, CTRG_05203, CTRG_01817, CTRG_00111, CTRG_02282, CTRG_04112, CTRG_03241, CTRG_02105,
CTRG_01827, CTRG_03712, CTRG_01076, CTRG_05742, CTRG_05131, CTRG_05129, CTRG_00409, CTRG_05514, CTRG_02452, CTRG_05397, CTRG_02356, CTRG_01369, CTRG_04152, CTRG_01269, CTRG_02330, CTRG_03886, CTRG_00527, CTRG_00776, CTRG_06060, CTRG_03292, CTRG_05130, CTRG_02272, CTRG_02280, CTRG_06056, CTRG_03807,
CTRG_00815, CTRG_03597, CTRG_05028, CTRG_02580, CTRG_03147, CTRG_00225, CTRG_00231, CTRG_05012, CTRG_05279, CTRG_04204, CTRG_01265, CTRG_00966, CTRG_02537, CTRG_03476, CTRG_01960, CTRG_00045, CTRG_00270, CTRG_00720, CTRG_04726, CTRG_00148, CTRG_03878, CTRG_00483, CTRG_00422, CTRG_03352, CTRG_01050,
CTRG_01629, CTRG_03121, CTRG_00774, CTRG_05948, CTRG_00814, CTRG_06103, CTRG_05232, CTRG_02917, CTRG_05600, CTRG_06150, CTRG_04915, CTRG_00625, CTRG_01481, CTRG_04219, CTRG_01433, CTRG_00149, CTRG_02750, CTRG_05644, CTRG_01825, CTRG_01354, CTRG_00354, CTRG_01789, CTRG_03477, CTRG_01053, CTRG_01111,
CTRG_03688, CTRG_02305, CTRG_04919, CTRG_06052, CTRG_00562, CTRG_02956, CTRG_01989, CTRG_04681, CTRG_01292, CTRG_02101, CTRG_02587, CTRG_02858, CTRG_03809, CTRG_00500, CTRG_02069, CTRG_01101, CTRG_02200, CTRG_01750, CTRG_00173, CTRG_02841, CTRG_05045, CTRG_05163, CTRG_00192, CTRG_02579, CTRG_04472,
CTRG_00731, CTRG_05063, CTRG_01956, CTRG_00563, CTRG_03296, CTRG_05372, CTRG_02460, CTRG_01590, CTRG_02857, CTRG_03166, CTRG_03182, CTRG_02430, CTRG_05036, CTRG_00073, CTRG_00602, CTRG_00813, CTRG_04293, CTRG_01314, CTRG_03601, CTRG_00629, CTRG_02290, CTRG_05030, CTRG_05231, CTRG_02666, CTRG_04897,
CTRG_01800, CTRG_05128, CTRG_04221, CTRG_06224, CTRG_05029, CTRG_04622, CTRG_02773, CTRG_05512, CTRG_04834, CTRG_01915, CTRG_06091, CTRG_03969, CTRG_00549, CTRG_02106, CTRG_05667, CTRG_04723, CTRG_02548, CTRG_04414, CTRG_03464, CTRG_01893, CTRG_04424, CTRG_05113, CTRG_05272, CTRG_00062, CTRG_03874,
CTRG_03428, CTRG_03770, CTRG_04905, CTRG_03326, CTRG_03327, CTRG_03320, CTRG_03151, CTRG_05398, CTRG_05004, CTRG_00174, CTRG_01986, CTRG_03309, CTRG_01078, CTRG_02417, CTRG_00615, CTRG_04298, CTRG_02612, CTRG_02545, CTRG_05162, CTRG_04778, CTRG_05875, CTRG_00825, CTRG_03332

RNA-seq analysis - WT vs TF Under-expression (indirect evidence; PMID 31619502). Strain ELY5. Condition: Grown for 24 hours in YEPD medium plus 50% FBS at 30 ºC in the absence/presence of 100 ng/mL of doxycycline. Transcription factor promotor switch to tetO in the absence versus presence of doxycycline. Genes positively regulated (1718):
CTRG_01017, CTRG_02998, CTRG_02363, CTRG_02391, CTRG_04732, CTRG_02211, CTRG_04957, CTRG_05418, CTRG_00365, CTRG_02523, CTRG_01548, CTRG_01510, CTRG_00244, CTRG_01698, CTRG_04309, CTRG_03468, CTRG_06127, CTRG_03136, CTRG_06182, CTRG_04058, CTRG_00088, CTRG_02222, CTRG_02208, CTRG_01262, CTRG_05184,
CTRG_00118, CTRG_02898, CTRG_03037, CTRG_00964, CTRG_03161, CTRG_03860, CTRG_03625, CTRG_00370, CTRG_06109, CTRG_00350, CTRG_03064, CTRG_02258, CTRG_03551, CTRG_01368, CTRG_00042, CTRG_00899, CTRG_01591, CTRG_03417, CTRG_02019, CTRG_03168, CTRG_05801, CTRG_01359, CTRG_01105, CTRG_04872, CTRG_00650,
CTRG_02092, CTRG_02167, CTRG_02971, CTRG_00826, CTRG_00923, CTRG_01223, CTRG_03127, CTRG_00672, CTRG_04041, CTRG_01990, CTRG_05763, CTRG_02633, CTRG_00453, CTRG_04468, CTRG_04117, CTRG_01737, CTRG_02014, CTRG_00943, CTRG_05766, CTRG_01521, CTRG_01453, CTRG_02188, CTRG_05466, CTRG_02811, CTRG_02673,
CTRG_04643, CTRG_02020, CTRG_06148, CTRG_06068, CTRG_00730, CTRG_06197, CTRG_01671, CTRG_01088, CTRG_04202, CTRG_03063, CTRG_05306, CTRG_01093, CTRG_00532, CTRG_01905, CTRG_00220, CTRG_04272, CTRG_05865, CTRG_03904, CTRG_01144, CTRG_00485, CTRG_03584, CTRG_00878, CTRG_04479, CTRG_01568, CTRG_03541,
CTRG_03077, CTRG_05414, CTRG_03331, CTRG_01572, CTRG_01840, CTRG_04036, CTRG_05720, CTRG_03365, CTRG_01114, CTRG_00972, CTRG_03841, CTRG_03174, CTRG_05831, CTRG_01576, CTRG_04432, CTRG_04847, CTRG_02993, CTRG_05215, CTRG_01005, CTRG_03897, CTRG_04565, CTRG_00597, CTRG_04942, CTRG_00546, CTRG_02882,
CTRG_04010, CTRG_01276, CTRG_02070, CTRG_00716, CTRG_01714, CTRG_04366, CTRG_01441, CTRG_00761, CTRG_05936, CTRG_04714, CTRG_01137, CTRG_04256, CTRG_05661, CTRG_02493, CTRG_02221, CTRG_04057, CTRG_01027, CTRG_00908, CTRG_00963, CTRG_01487, CTRG_03965, CTRG_05983, CTRG_00420, CTRG_00668, CTRG_03016,
CTRG_04095, CTRG_02473, CTRG_05434, CTRG_01404, CTRG_03220, CTRG_04365, CTRG_02989, CTRG_04576, CTRG_04738, CTRG_01559, CTRG_01475, CTRG_02210, CTRG_05456, CTRG_05941, CTRG_03558, CTRG_01082, CTRG_00621, CTRG_05240, CTRG_02822, CTRG_00935, CTRG_03805, CTRG_01131, CTRG_04308, CTRG_02382, CTRG_00080,
CTRG_00801, CTRG_04069, CTRG_02007, CTRG_00671, CTRG_00794, CTRG_04299, CTRG_00918, CTRG_02639, CTRG_04998, CTRG_04920, CTRG_00889, CTRG_01934, CTRG_03487, CTRG_03642, CTRG_00587, CTRG_00043, CTRG_03550, CTRG_02339, CTRG_00934, CTRG_03345, CTRG_02324, CTRG_03416, CTRG_04191, CTRG_02362, CTRG_02948,
CTRG_03272, CTRG_02979, CTRG_02255, CTRG_02161, CTRG_04169, CTRG_03230, CTRG_00064, CTRG_04159, CTRG_01047, CTRG_03994, CTRG_05119, CTRG_01998, CTRG_03639, CTRG_04925, CTRG_02140, CTRG_00872, CTRG_04865, CTRG_05610, CTRG_05009, CTRG_04053, CTRG_05051, CTRG_06214, CTRG_02905, CTRG_06166, CTRG_05562,
CTRG_02782, CTRG_02346, CTRG_03432, CTRG_04084, CTRG_03048, CTRG_01403, CTRG_04753, CTRG_03926, CTRG_05633, CTRG_05388, CTRG_01670, CTRG_04545, CTRG_00443, CTRG_05227, CTRG_03419, CTRG_01696, CTRG_00402, CTRG_00234, CTRG_04324, CTRG_04330, CTRG_03693, CTRG_00596, CTRG_03903, CTRG_05715, CTRG_03885,
CTRG_01285, CTRG_02657, CTRG_00841, CTRG_00696, CTRG_06171, CTRG_04794, CTRG_02093, CTRG_03654, CTRG_01943, CTRG_04627, CTRG_01571, CTRG_00493, CTRG_04820, CTRG_00121, CTRG_00345, CTRG_01159, CTRG_01997, CTRG_00564, CTRG_01685, CTRG_05314, CTRG_02080, CTRG_03239, CTRG_01654, CTRG_04384, CTRG_04869,
CTRG_02947, CTRG_05529, CTRG_05160, CTRG_03009, CTRG_04696, CTRG_01612, CTRG_02318, CTRG_04862, CTRG_00771, CTRG_01953, CTRG_05304, CTRG_05500, CTRG_04073, CTRG_05771, CTRG_05804, CTRG_04999, CTRG_03358, CTRG_01587, CTRG_01440, CTRG_03171, CTRG_01512, CTRG_00190, CTRG_01913, CTRG_01542, CTRG_02449,
CTRG_04809, CTRG_04429, CTRG_04736, CTRG_04691, CTRG_01121, CTRG_00434, CTRG_04730, CTRG_00357, CTRG_05974, CTRG_00163, CTRG_04048, CTRG_02521, CTRG_03039, CTRG_02393, CTRG_02224, CTRG_04965, CTRG_03198, CTRG_04296, CTRG_05958, CTRG_02236, CTRG_04977, CTRG_03644, CTRG_05897, CTRG_05186, CTRG_02549,
CTRG_05949, CTRG_03964, CTRG_01746, CTRG_00086, CTRG_01976, CTRG_04082, CTRG_01278, CTRG_03678, CTRG_03953, CTRG_04937, CTRG_00975, CTRG_04061, CTRG_04654, CTRG_01116, CTRG_01429, CTRG_00709, CTRG_03026, CTRG_02338, CTRG_04198, CTRG_04038, CTRG_00407, CTRG_02912, CTRG_00417, CTRG_01745, CTRG_00666,
CTRG_00155, CTRG_04853, CTRG_04430, CTRG_04319, CTRG_00674, CTRG_03076, CTRG_00897, CTRG_03956, CTRG_01035, CTRG_05853, CTRG_03499, CTRG_03397, CTRG_05075, CTRG_05776, CTRG_00553, CTRG_04536, CTRG_03812, CTRG_06219, CTRG_02333, CTRG_04396, CTRG_01900, CTRG_04434, CTRG_00849, CTRG_05280, CTRG_05660,
CTRG_01664, CTRG_03502, CTRG_04766, CTRG_02328, CTRG_03004, CTRG_03825, CTRG_04378, CTRG_01142, CTRG_04353, CTRG_02351, CTRG_05982, CTRG_03439, CTRG_02299, CTRG_02189, CTRG_01858, CTRG_01622, CTRG_02954, CTRG_04500, CTRG_04265, CTRG_04275, CTRG_04715, CTRG_06028, CTRG_02230, CTRG_03928, CTRG_01115,
CTRG_03317, CTRG_03949, CTRG_03489, CTRG_01218, CTRG_00429, CTRG_00983, CTRG_04710, CTRG_02541, CTRG_01340, CTRG_04300, CTRG_06132, CTRG_06203, CTRG_05444, CTRG_03649, CTRG_05381, CTRG_00656, CTRG_04101, CTRG_02317, CTRG_01795, CTRG_05501, CTRG_03762, CTRG_05981, CTRG_05493, CTRG_03126, CTRG_00965,
CTRG_05723, CTRG_04377, CTRG_00516, CTRG_03939, CTRG_00931, CTRG_02910, CTRG_04349, CTRG_00490, CTRG_05239, CTRG_02536, CTRG_01699, CTRG_00753, CTRG_00131, CTRG_02887, CTRG_03685, CTRG_00959, CTRG_02033, CTRG_01879, CTRG_06252, CTRG_02171, CTRG_03069, CTRG_05826, CTRG_04815, CTRG_06095, CTRG_01511,
CTRG_03459, CTRG_01522, CTRG_05218, CTRG_00478, CTRG_02518, CTRG_02964, CTRG_03563, CTRG_04062, CTRG_04727, CTRG_05744, CTRG_04958, CTRG_00785, CTRG_00072, CTRG_02350, CTRG_04257, CTRG_02770, CTRG_00968, CTRG_00484, CTRG_01209, CTRG_02550, CTRG_05172, CTRG_06195, CTRG_04645, CTRG_02016, CTRG_05292,
CTRG_03049, CTRG_05264, CTRG_02936, CTRG_04860, CTRG_03164, CTRG_00497, CTRG_02814, CTRG_02911, CTRG_05960, CTRG_01393, CTRG_03942, CTRG_03703, CTRG_02263, CTRG_04927, CTRG_05235, CTRG_02895, CTRG_00879, CTRG_02237, CTRG_03849, CTRG_04367, CTRG_02136, CTRG_04258, CTRG_02798, CTRG_02294, CTRG_04276,
CTRG_04019, CTRG_01355, CTRG_04784, CTRG_00565, CTRG_04194, CTRG_06092, CTRG_06218, CTRG_05775, CTRG_02677, CTRG_03621, CTRG_05393, CTRG_00572, CTRG_04938, CTRG_05784, CTRG_00418, CTRG_04861, CTRG_01902, CTRG_02739, CTRG_05399, CTRG_03725, CTRG_04783, CTRG_02261, CTRG_00894, CTRG_02353, CTRG_04398,
CTRG_03667, CTRG_04709, CTRG_01644, CTRG_05291, CTRG_05073, CTRG_04352, CTRG_05064, CTRG_01907, CTRG_03836, CTRG_06042, CTRG_02569, CTRG_03929, CTRG_02457, CTRG_05176, CTRG_02846, CTRG_00541, CTRG_00039, CTRG_00947, CTRG_01528, CTRG_05980, CTRG_05462, CTRG_03373, CTRG_06067, CTRG_03467, CTRG_04590,
CTRG_00635, CTRG_01586, CTRG_00883, CTRG_04343, CTRG_01294, CTRG_06029, CTRG_03002, CTRG_04667, CTRG_01282, CTRG_01406, CTRG_05662, CTRG_03881, CTRG_04320, CTRG_00241, CTRG_04541, CTRG_03167, CTRG_03045, CTRG_04547, CTRG_06173, CTRG_03996, CTRG_05737, CTRG_05085, CTRG_06099, CTRG_02752, CTRG_01430,
CTRG_00874, CTRG_02461, CTRG_01108, CTRG_05854, CTRG_05210, CTRG_03173, CTRG_05572, CTRG_00477, CTRG_04463, CTRG_03073, CTRG_01032, CTRG_04749, CTRG_01075, CTRG_02129, CTRG_00004, CTRG_05986, CTRG_01928, CTRG_05469, CTRG_01734, CTRG_05954, CTRG_04931, CTRG_04534, CTRG_02648, CTRG_02345, CTRG_02231,
CTRG_02264, CTRG_01740, CTRG_04548, CTRG_03043, CTRG_04310, CTRG_04737, CTRG_03057, CTRG_02130, CTRG_01846, CTRG_01502, CTRG_04807, CTRG_02154, CTRG_06187, CTRG_05602, CTRG_02214, CTRG_05665, CTRG_01509, CTRG_00748, CTRG_06015, CTRG_01770, CTRG_02054, CTRG_00594, CTRG_02651, CTRG_02544, CTRG_05789,
CTRG_02881, CTRG_03629, CTRG_02984, CTRG_05261, CTRG_00909, CTRG_03356, CTRG_02396, CTRG_03027, CTRG_03196, CTRG_03466, CTRG_05517, CTRG_05081, CTRG_03893, CTRG_01939, CTRG_02029, CTRG_04294, CTRG_02118, CTRG_04399, CTRG_04851, CTRG_01096, CTRG_02604, CTRG_00985, CTRG_04289, CTRG_02792, CTRG_02489,
CTRG_05822, CTRG_03513, CTRG_01853, CTRG_01514, CTRG_00618, CTRG_00676, CTRG_00403, CTRG_04373, CTRG_00756, CTRG_02374, CTRG_02367, CTRG_02043, CTRG_01555, CTRG_03357, CTRG_00048, CTRG_05263, CTRG_03690, CTRG_05762, CTRG_00797, CTRG_05391, CTRG_04646, CTRG_04604, CTRG_01172, CTRG_00755, CTRG_00699,
CTRG_03633, CTRG_04211, CTRG_03219, CTRG_02448, CTRG_03722, CTRG_05798, CTRG_02816, CTRG_00710, CTRG_01303, CTRG_00198, CTRG_01293, CTRG_02097, CTRG_01686, CTRG_06002, CTRG_06141, CTRG_05250, CTRG_03423, CTRG_04725, CTRG_02913, CTRG_06198, CTRG_02179, CTRG_00760, CTRG_01395, CTRG_05558, CTRG_01872,
CTRG_04789, CTRG_04523, CTRG_05699, CTRG_04568, CTRG_01631, CTRG_03979, CTRG_04657, CTRG_01214, CTRG_03997, CTRG_01074, CTRG_00664, CTRG_03672, CTRG_03302, CTRG_03707, CTRG_00903, CTRG_00974, CTRG_04328, CTRG_05401, CTRG_05585, CTRG_05363, CTRG_02552, CTRG_01820, CTRG_00138, CTRG_03414, CTRG_02511,
CTRG_02178, CTRG_00845, CTRG_02842, CTRG_03003, CTRG_05159, CTRG_00832, CTRG_02848, CTRG_03844, CTRG_04852, CTRG_02153, CTRG_03547, CTRG_01272, CTRG_05277, CTRG_00503, CTRG_02880, CTRG_00675, CTRG_00823, CTRG_03153, CTRG_05313, CTRG_04482, CTRG_05508, CTRG_01883, CTRG_02862, CTRG_05098, CTRG_02102,
CTRG_03376, CTRG_03138, CTRG_01459, CTRG_03058, CTRG_03952, CTRG_00522, CTRG_04288, CTRG_05230, CTRG_02588, CTRG_01435, CTRG_00151, CTRG_00377, CTRG_04767, CTRG_02691, CTRG_03491, CTRG_00951, CTRG_03060, CTRG_02642, CTRG_04008, CTRG_00176, CTRG_01232, CTRG_01513, CTRG_02619, CTRG_03498, CTRG_04165,
CTRG_01343, CTRG_01124, CTRG_02053, CTRG_03850, CTRG_01321, CTRG_03028, CTRG_01994, CTRG_00617, CTRG_03537, CTRG_01117, CTRG_04647, CTRG_05299, CTRG_01413, CTRG_04994, CTRG_01361, CTRG_05190, CTRG_05010, CTRG_02315, CTRG_05656, CTRG_02119, CTRG_03652, CTRG_03636, CTRG_01499, CTRG_01661, CTRG_00816,
CTRG_03957, CTRG_04870, CTRG_04891, CTRG_03570, CTRG_03593, CTRG_00275, CTRG_03704, CTRG_04156, CTRG_03495, CTRG_00449, CTRG_00104, CTRG_00782, CTRG_02672, CTRG_04033, CTRG_00235, CTRG_02455, CTRG_04929, CTRG_00182, CTRG_01046, CTRG_04584, CTRG_00669, CTRG_01933, CTRG_04132, CTRG_04408, CTRG_00002,
CTRG_02572, CTRG_00616, CTRG_02551, CTRG_06165, CTRG_00991, CTRG_06081, CTRG_01350, CTRG_01584, CTRG_03455, CTRG_00906, CTRG_03200, CTRG_01178, CTRG_01113, CTRG_05642, CTRG_04313, CTRG_04877, CTRG_03938, CTRG_04849, CTRG_04017, CTRG_02652, CTRG_01396, CTRG_01819, CTRG_01284, CTRG_02789, CTRG_02296,
CTRG_01383, CTRG_04609, CTRG_01327, CTRG_00568, CTRG_05416, CTRG_05787, CTRG_01171, CTRG_01344, CTRG_03891, CTRG_00247, CTRG_04452, CTRG_02032, CTRG_06074, CTRG_00708, CTRG_01150, CTRG_03052, CTRG_05767, CTRG_03348, CTRG_03185, CTRG_00397, CTRG_03143, CTRG_01079, CTRG_03911, CTRG_04728, CTRG_03740,
CTRG_04380, CTRG_02601, CTRG_02944, CTRG_02974, CTRG_04329, CTRG_03653, CTRG_02410, CTRG_02930, CTRG_04876, CTRG_02446, CTRG_03749, CTRG_00367, CTRG_00790, CTRG_03217, CTRG_01577, CTRG_03131, CTRG_04390, CTRG_05752, CTRG_04755, CTRG_02589, CTRG_04843, CTRG_02288, CTRG_03734, CTRG_00741, CTRG_04043,
CTRG_04527, CTRG_00376, CTRG_03265, CTRG_01695, CTRG_00789, CTRG_06185, CTRG_00082, CTRG_00028, CTRG_02259, CTRG_02897, CTRG_00893, CTRG_01706, CTRG_03469, CTRG_05611, CTRG_00608, CTRG_00537, CTRG_02554, CTRG_04060, CTRG_02152, CTRG_05433, CTRG_01712, CTRG_01609, CTRG_02871, CTRG_01720, CTRG_03548,
CTRG_03975, CTRG_05102, CTRG_05740, CTRG_04632, CTRG_00239, CTRG_05829, CTRG_06208, CTRG_04155, CTRG_00694, CTRG_03784, CTRG_04680, CTRG_06225, CTRG_01996, CTRG_04131, CTRG_03811, CTRG_00979, CTRG_06113, CTRG_03018, CTRG_02625, CTRG_03630, CTRG_01033, CTRG_04115, CTRG_02355, CTRG_03637, CTRG_03448,
CTRG_04351, CTRG_02923, CTRG_03074, CTRG_06007, CTRG_00576, CTRG_00137, CTRG_05718, CTRG_02797, CTRG_03099, CTRG_05504, CTRG_06145, CTRG_02233, CTRG_05492, CTRG_02716, CTRG_03046, CTRG_01771, CTRG_01087, CTRG_03803, CTRG_02864, CTRG_03873, CTRG_00891, CTRG_05624, CTRG_00105, CTRG_05229, CTRG_02009,
CTRG_00986, CTRG_00031, CTRG_04157, CTRG_05603, CTRG_06124, CTRG_02490, CTRG_04806, CTRG_01364, CTRG_05681, CTRG_01236, CTRG_04388, CTRG_00529, CTRG_05048, CTRG_01334, CTRG_03019, CTRG_01874, CTRG_03226, CTRG_05472, CTRG_00987, CTRG_02191, CTRG_01810, CTRG_01602, CTRG_04663, CTRG_00936, CTRG_02006,
CTRG_01240, CTRG_05196, CTRG_03234, CTRG_04754, CTRG_03890, CTRG_03372, CTRG_03216, CTRG_05068, CTRG_01841, CTRG_01230, CTRG_01930, CTRG_02992, CTRG_04573, CTRG_01109, CTRG_00253, CTRG_04342, CTRG_05913, CTRG_02265, CTRG_04761, CTRG_05257, CTRG_02553, CTRG_02896, CTRG_02907, CTRG_03001, CTRG_01227,
CTRG_03497, CTRG_01675, CTRG_05912, CTRG_02646, CTRG_06077, CTRG_04139, CTRG_01222, CTRG_04372, CTRG_04453, CTRG_00366, CTRG_06016, CTRG_02649, CTRG_02334, CTRG_01732, CTRG_01200, CTRG_04104, CTRG_00353, CTRG_04286, CTRG_03735, CTRG_02669, CTRG_04628, CTRG_05597, CTRG_05741, CTRG_00276, CTRG_06196,
CTRG_04566, CTRG_00332, CTRG_06100, CTRG_01038, CTRG_04333, CTRG_02326, CTRG_01104, CTRG_05052, CTRG_00956, CTRG_04327, CTRG_02866, CTRG_03611, CTRG_06101, CTRG_00024, CTRG_03062, CTRG_06239, CTRG_05592, CTRG_01208, CTRG_01903, CTRG_04814, CTRG_00037, CTRG_00860, CTRG_06098, CTRG_02658, CTRG_01311,
CTRG_03606, CTRG_00124, CTRG_00976, CTRG_04303, CTRG_06083, CTRG_01028, CTRG_03634, CTRG_05910, CTRG_04532, CTRG_03247, CTRG_06249, CTRG_03403, CTRG_06023, CTRG_00038, CTRG_03436, CTRG_06079, CTRG_05082, CTRG_04921, CTRG_02068, CTRG_05862, CTRG_03035, CTRG_02517, CTRG_00589, CTRG_05118, CTRG_04076,
CTRG_03933, CTRG_04304, CTRG_04863, CTRG_00249, CTRG_05530, CTRG_00538, CTRG_02790, CTRG_04127, CTRG_05101, CTRG_03665, CTRG_01248, CTRG_06250, CTRG_02335, CTRG_03036, CTRG_03011, CTRG_03588, CTRG_00472, CTRG_05017, CTRG_05072, CTRG_03635, CTRG_01409, CTRG_02215, CTRG_03872, CTRG_01125, CTRG_03404,
CTRG_04332, CTRG_05751, CTRG_00949, CTRG_05899, CTRG_03420, CTRG_04577, CTRG_00215, CTRG_02466, CTRG_01182, CTRG_04522, CTRG_04238, CTRG_03966, CTRG_05877, CTRG_05976, CTRG_05695, CTRG_00824, CTRG_02086, CTRG_05746, CTRG_04215, CTRG_00831, CTRG_00278, CTRG_04840, CTRG_03473, CTRG_03287, CTRG_00570,
CTRG_03211, CTRG_04930, CTRG_00915, CTRG_03017, CTRG_01158, CTRG_00188, CTRG_03976, CTRG_04179, CTRG_03612, CTRG_05550, CTRG_00673, CTRG_04394, CTRG_02509, CTRG_05909, CTRG_02347, CTRG_06045, CTRG_05825, CTRG_00277, CTRG_05576, CTRG_00085, CTRG_04495, CTRG_03300, CTRG_02266, CTRG_05396, CTRG_04520,
CTRG_05059, CTRG_00873, CTRG_02115, CTRG_03859, CTRG_02638, CTRG_00641, CTRG_00509, CTRG_02413, CTRG_01723, CTRG_04201, CTRG_05273, CTRG_05432, CTRG_01942, CTRG_04250, CTRG_01126, CTRG_02480, CTRG_04795, CTRG_00830, CTRG_05524, CTRG_03525, CTRG_06115, CTRG_01781, CTRG_06183, CTRG_01410, CTRG_03241,
CTRG_02950, CTRG_03038, CTRG_03000, CTRG_02235, CTRG_04239, CTRG_04697, CTRG_03739, CTRG_00715, CTRG_03081, CTRG_06188, CTRG_03984, CTRG_03186, CTRG_04878, CTRG_03061, CTRG_05271, CTRG_06117, CTRG_02459, CTRG_00829, CTRG_01766, CTRG_05842, CTRG_06126, CTRG_00610, CTRG_05769, CTRG_00087, CTRG_00640,
CTRG_00279, CTRG_02794, CTRG_00989, CTRG_00314, CTRG_00806, CTRG_05885, CTRG_02057, CTRG_00786, CTRG_05194, CTRG_05170, CTRG_01640, CTRG_02565, CTRG_03898, CTRG_03427, CTRG_00063, CTRG_00351, CTRG_05777, CTRG_03575, CTRG_00425, CTRG_04395, CTRG_03940, CTRG_04871, CTRG_05571, CTRG_05255, CTRG_05448,
CTRG_02990, CTRG_00787, CTRG_05333, CTRG_00612, CTRG_04835, CTRG_01421, CTRG_05267, CTRG_00619, CTRG_02062, CTRG_01567, CTRG_02492, CTRG_01488, CTRG_01708, CTRG_00707, CTRG_00506, CTRG_01753, CTRG_04485, CTRG_02117, CTRG_03306, CTRG_04187, CTRG_04397, CTRG_03641, CTRG_04700, CTRG_02596, CTRG_05409,
CTRG_02134, CTRG_02991, CTRG_06243, CTRG_02855, CTRG_06257, CTRG_01494, CTRG_00303, CTRG_03524, CTRG_05364, CTRG_04151, CTRG_00130, CTRG_05538, CTRG_03213, CTRG_05918, CTRG_04774, CTRG_01482, CTRG_01310, CTRG_02494, CTRG_00256, CTRG_00482, CTRG_01794, CTRG_04145, CTRG_04524, CTRG_05968, CTRG_05601,
CTRG_03488, CTRG_06019, CTRG_03778, CTRG_02597, CTRG_03367, CTRG_00970, CTRG_04371, CTRG_00977, CTRG_00913, CTRG_03461, CTRG_00720, CTRG_05698, CTRG_03899, CTRG_05327, CTRG_04316, CTRG_04162, CTRG_02087, CTRG_02863, CTRG_02771, CTRG_02420, CTRG_03878, CTRG_05810, CTRG_03295, CTRG_05736, CTRG_04902,
CTRG_01815, CTRG_03430, CTRG_03631, CTRG_00023, CTRG_04546, CTRG_05392, CTRG_05420, CTRG_00907, CTRG_03694, CTRG_02656, CTRG_03208, CTRG_01271, CTRG_00738, CTRG_04701, CTRG_01839, CTRG_00065, CTRG_04266, CTRG_05007, CTRG_03934, CTRG_06228, CTRG_01538, CTRG_01678, CTRG_03144, CTRG_06242, CTRG_03212,
CTRG_01912, CTRG_05948, CTRG_00779, CTRG_05799, CTRG_01153, CTRG_02482, CTRG_05580, CTRG_02952, CTRG_02595, CTRG_05658, CTRG_02284, CTRG_04431, CTRG_02581, CTRG_05600, CTRG_04222, CTRG_00864, CTRG_01968, CTRG_05013, CTRG_00645, CTRG_05696, CTRG_04149, CTRG_05702, CTRG_00307, CTRG_03670, CTRG_01758,
CTRG_02329, CTRG_02306, CTRG_01623, CTRG_05325, CTRG_01638, CTRG_01442, CTRG_02088, CTRG_00445, CTRG_03460, CTRG_04083, CTRG_02750, CTRG_03504, CTRG_01212, CTRG_05541, CTRG_04197, CTRG_03294, CTRG_06229, CTRG_00978, CTRG_01891, CTRG_02973, CTRG_00343, CTRG_02530, CTRG_05577, CTRG_02510, CTRG_05653,
CTRG_05845, CTRG_05103, CTRG_02365, CTRG_05395, CTRG_00501, CTRG_05053, CTRG_01672, CTRG_01019, CTRG_05868, CTRG_04492, CTRG_02953, CTRG_02504, CTRG_04521, CTRG_02713, CTRG_04803, CTRG_05590, CTRG_02757, CTRG_04379, CTRG_04846, CTRG_01405, CTRG_05901, CTRG_05123, CTRG_03820, CTRG_02018, CTRG_02354,
CTRG_00551, CTRG_00450, CTRG_04742, CTRG_00536, CTRG_05811, CTRG_03936, CTRG_05037, CTRG_06163, CTRG_00861, CTRG_05421, CTRG_03854, CTRG_04223, CTRG_05400, CTRG_00447, CTRG_04185, CTRG_00919, CTRG_04474, CTRG_05745, CTRG_01834, CTRG_06106, CTRG_04582, CTRG_01989, CTRG_01320, CTRG_04922, CTRG_05329,
CTRG_00973, CTRG_00437, CTRG_00712, CTRG_00017, CTRG_05873, CTRG_05591, CTRG_04116, CTRG_05365, CTRG_03032, CTRG_01625, CTRG_06172, CTRG_01882, CTRG_03555, CTRG_01544, CTRG_00835, CTRG_01238, CTRG_04143, CTRG_01948, CTRG_00842, CTRG_03851, CTRG_02491, CTRG_00706, CTRG_04688, CTRG_00411, CTRG_02791,
CTRG_01750, CTRG_03614, CTRG_02564, CTRG_05026, CTRG_06227, CTRG_04386, CTRG_03655, CTRG_05217, CTRG_02477, CTRG_04650, CTRG_00116, CTRG_01954, CTRG_00405, CTRG_01619, CTRG_03944, CTRG_00969, CTRG_04472, CTRG_05554, CTRG_00349, CTRG_02403, CTRG_01281, CTRG_02718, CTRG_00623, CTRG_05639, CTRG_01773,
CTRG_03322, CTRG_02743, CTRG_02017, CTRG_03538, CTRG_04801, CTRG_02505, CTRG_02001, CTRG_05074, CTRG_01835, CTRG_01956, CTRG_00563, CTRG_03119, CTRG_02671, CTRG_03697, CTRG_05952, CTRG_03744, CTRG_00187, CTRG_01434, CTRG_04196, CTRG_03068, CTRG_04246, CTRG_02203, CTRG_01981, CTRG_03855, CTRG_05189,
CTRG_06107, CTRG_01906, CTRG_04050, CTRG_01669, CTRG_04245, CTRG_00693, CTRG_01666, CTRG_02857, CTRG_02285, CTRG_00542, CTRG_02469, CTRG_01501, CTRG_02559, CTRG_05700, CTRG_00552, CTRG_05260, CTRG_03733, CTRG_00644, CTRG_00335, CTRG_01423, CTRG_03529, CTRG_00984, CTRG_05216, CTRG_05770, CTRG_05821,
CTRG_05274, CTRG_01610, CTRG_02232, CTRG_00759, CTRG_03349, CTRG_02483, CTRG_04658, CTRG_05706, CTRG_05445, CTRG_02325, CTRG_03402, CTRG_03285, CTRG_05473, CTRG_01204, CTRG_02754, CTRG_01412, CTRG_04056, CTRG_03366, CTRG_00560, CTRG_00728, CTRG_00113, CTRG_00854, CTRG_02507, CTRG_00313, CTRG_04842,
CTRG_01135, CTRG_02742, CTRG_02567, CTRG_02666, CTRG_05354, CTRG_05204, CTRG_00186, CTRG_00622, CTRG_01711, CTRG_01800, CTRG_01632, CTRG_02796, CTRG_04221, CTRG_05719, CTRG_05083, CTRG_02924, CTRG_03465, CTRG_03232, CTRG_00588, CTRG_01408, CTRG_03124, CTRG_00958, CTRG_05275, CTRG_00751, CTRG_04745,
CTRG_00337, CTRG_00981, CTRG_05228, CTRG_05105, CTRG_04244, CTRG_04158, CTRG_02959, CTRG_02690, CTRG_04834, CTRG_04389, CTRG_01235, CTRG_01583, CTRG_05256, CTRG_01681, CTRG_02908, CTRG_00240, CTRG_00791, CTRG_04802, CTRG_04425, CTRG_00962, CTRG_05596, CTRG_04805, CTRG_00435, CTRG_05667, CTRG_06162,
CTRG_02137, CTRG_03029, CTRG_01618, CTRG_01456, CTRG_04912, CTRG_00822, CTRG_03047, CTRG_05805, CTRG_04583, CTRG_03656, CTRG_04519, CTRG_02615, CTRG_05328, CTRG_02960, CTRG_02397, CTRG_04475, CTRG_02322, CTRG_00041, CTRG_03298, CTRG_04287, CTRG_05374, CTRG_05272, CTRG_01628, CTRG_04594, CTRG_02876,
CTRG_05535, CTRG_02641, CTRG_04684, CTRG_01600, CTRG_01203, CTRG_03770, CTRG_00653, CTRG_03679, CTRG_01029, CTRG_04229, CTRG_02899, CTRG_05297, CTRG_01145, CTRG_01157, CTRG_04799, CTRG_03571, CTRG_02571, CTRG_01358, CTRG_04409, CTRG_06080, CTRG_05351, CTRG_04995, CTRG_05564, CTRG_05454, CTRG_04780,
CTRG_02568, CTRG_03615, CTRG_03339, CTRG_02234, CTRG_00406, CTRG_00189, CTRG_00557, CTRG_02176, CTRG_00398, CTRG_01382, CTRG_04894, CTRG_02570, CTRG_04232, CTRG_02687, CTRG_04142, CTRG_04746, CTRG_04032, CTRG_04933, CTRG_01705, CTRG_05525, CTRG_04046, CTRG_03044, CTRG_00740, CTRG_00068, CTRG_02436,
CTRG_03896, CTRG_01545, CTRG_02475, CTRG_04962, CTRG_01739, CTRG_01790, CTRG_05881, CTRG_05640, CTRG_01533, CTRG_00825, CTRG_00955, CTRG_02040, CTRG_04078, CTRG_03262, CTRG_04190, CTRG_02636, CTRG_04850, CTRG_05417
